Curated chemical-gene interactions, Comparative Toxicogenomics Database
Organism: Homo sapiens

The compound results in increased expression of mRNA:
- BAX, BBC3, CDKN1A, DDB2, ERCC4, ERCC5, GADD45A, MDM2, NEIL1, PMAIP1, POLH, POLL, TREX1, XPC (PMID 27694624)

The compound results in increased expression of protein:
- CDKN1A, DDB2, ERCC4, ERCC5, PMAIP1, POLH, XPC (PMID 27694624)

The compound results in decreased expression of protein:
- BAD, BCL2L1, BID (PMID 15698582)
- CDKN1A, POLH (PMID 27694624)

The compound results in increased phosphorylation of protein:
- BAD, MAPK14, MAPK8 (PMID 15698582)

The compound results in decreased expression of mRNA:
- BCL2, CDKN1A, POLH (PMID 27694624)

The compound results in increased expression of protein modified form:
- H2AX (PMID 27694624)

The compound results in increased secretion of protein:
- IL6 (PMID 26372664)

The compound results in increased activity of protein:
- JUN (PMID 27694624)

Interactions in context:
- pifithrin inhibits the reaction [the compound results in increased expression of DDB2 mRNA] (PMID 27694624)
- the compound results in increased expression of and results in increased phosphorylation of and results in increased activity of FOS protein (PMID 27694624)
- IL6 promoter SNP results in increased susceptibility to the compound (PMID 26372664)
- the compound promotes the reaction [TP53 protein binds to POLH promoter] (PMID 27694624)
- pifithrin inhibits the reaction [the compound results in increased expression of POLH mRNA] (PMID 27694624)
- POLH protein results in decreased susceptibility to the compound (PMID 27694624)
- the compound results in increased expression of and results in increased phosphorylation of and results in increased activity of TP53 protein (PMID 27694624)
- the compound results in increased expression of and results in increased phosphorylation of TP53 protein (PMID 15698582)
- pifithrin inhibits the reaction [the compound results in increased expression of XPC mRNA] (PMID 27694624)

Effects on cell and tissue processes:
- the compound results in increased DNA modification, in Foreskin, Fibroblasts, Cell Line (PMID 27694624)
- [the compound results in increased DNA modification] which results in increased abundance of benzo(a)pyrene 7,8-diol-9,10-epoxide-N2-deoxyguanosine, in Foreskin, Fibroblasts, Cell Line (PMID 27694624)
- [the compound results in increased positive regulation of response to DNA damage stimulus] inhibits the reaction [the compound results in increased DNA modification], in Foreskin, Fibroblasts, Cell Line (PMID 27694624)
- [the compound results in increased positive regulation of response to DNA damage stimulus] inhibits the reaction [[the compound results in increased DNA modification] which results in increased abundance of benzo(a)pyrene 7,8-diol-9,10-epoxide-N2-deoxyguanosine], in Foreskin, Fibroblasts, Cell Line (PMID 27694624)
- DDB2 protein promotes the reaction [[the compound results in increased positive regulation of response to DNA damage stimulus] inhibits the reaction [the compound results in increased DNA modification]], in Foreskin, Fibroblasts, Cell Line (PMID 27694624)
- DDB2 protein promotes the reaction [[the compound results in increased positive regulation of response to DNA damage stimulus] inhibits the reaction [[the compound results in increased DNA modification] which results in increased abundance of benzo(a)pyrene 7,8-diol-9,10-epoxide-N2-deoxyguanosine]], in Foreskin, Fibroblasts, Cell Line (PMID 27694624)
- the compound results in increased error-prone translesion synthesis, in Foreskin, Fibroblasts, Cell Line (PMID 27694624)
- POLH protein promotes the reaction [the compound results in increased error-prone translesion synthesis], in Foreskin, Fibroblasts, Cell Line (PMID 27694624)
- the compound results in increased nucleotide-excision repair, in Foreskin, Fibroblasts, Cell Line (PMID 27694624)
- [the compound results in increased nucleotide-excision repair] which results in decreased abundance of benzo(a)pyrene 7,8-diol-9,10-epoxide-N2-deoxyguanosine, in Foreskin, Fibroblasts, Cell Line (PMID 27694624)
- DDB2 protein promotes the reaction [the compound results in increased nucleotide-excision repair], in Foreskin, Fibroblasts, Cell Line (PMID 27694624)
- DDB2 protein promotes the reaction [[the compound results in increased nucleotide-excision repair] which results in decreased abundance of benzo(a)pyrene 7,8-diol-9,10-epoxide-N2-deoxyguanosine], in Foreskin, Fibroblasts, Cell Line (PMID 27694624)
- the compound results in increased positive regulation of apoptotic process, in Foreskin, Fibroblasts, Cell Line (PMID 27694624)
- the compound results in increased positive regulation of apoptotic process, in Bronchi, Epithelial Cells, Cells, Cultured (PMID 27694624)
- [the compound results in increased positive regulation of response to DNA damage stimulus] inhibits the reaction [the compound results in increased positive regulation of apoptotic process], in Foreskin, Fibroblasts, Cell Line (PMID 27694624)
- DDB2 protein promotes the reaction [[the compound results in increased positive regulation of response to DNA damage stimulus] inhibits the reaction [the compound results in increased positive regulation of apoptotic process]], in Foreskin, Fibroblasts, Cell Line (PMID 27694624)
- pifithrin inhibits the reaction [[the compound results in increased positive regulation of response to DNA damage stimulus] inhibits the reaction [the compound results in increased positive regulation of apoptotic process]], in Foreskin, Fibroblasts, Cell Line (PMID 27694624)
- POLH protein inhibits the reaction [the compound results in increased positive regulation of apoptotic process], in Foreskin, Fibroblasts, Cell Line (PMID 27694624)
- the compound results in decreased positive regulation of cell population proliferation, in Bronchi, Epithelial Cells, Cells, Cultured (PMID 27694624)
- [the compound results in increased positive regulation of response to DNA damage stimulus] inhibits the reaction [the compound results in decreased positive regulation of cell population proliferation], in Foreskin, Fibroblasts, Cell Line (PMID 27694624)
- the compound results in decreased positive regulation of cellular metabolic process, in Foreskin, Fibroblasts, Cell Line (PMID 27694624)
- the compound results in decreased positive regulation of DNA biosynthetic process, in Bronchi, Epithelial Cells, Cells, Cultured (PMID 27694624)
- POLH protein inhibits the reaction [the compound results in decreased positive regulation of DNA biosynthetic process], in Foreskin, Fibroblasts, Cell Line (PMID 27694624)
- the compound results in decreased positive regulation of G1/S transition of mitotic cell cycle, in Foreskin, Fibroblasts, Cell Line (PMID 27694624)
- the compound results in decreased positive regulation of G1/S transition of mitotic cell cycle, in Bronchi, Epithelial Cells, Cells, Cultured (PMID 27694624)
- [the compound results in increased positive regulation of response to DNA damage stimulus] inhibits the reaction [the compound results in decreased positive regulation of G1/S transition of mitotic cell cycle], in Foreskin, Fibroblasts, Cell Line (PMID 27694624)
- DDB2 protein promotes the reaction [[the compound results in increased positive regulation of response to DNA damage stimulus] inhibits the reaction [the compound results in decreased positive regulation of G1/S transition of mitotic cell cycle]], in Foreskin, Fibroblasts, Cell Line (PMID 27694624)
- pifithrin inhibits the reaction [[the compound results in increased positive regulation of response to DNA damage stimulus] inhibits the reaction [the compound results in increased positive regulation of G1/S transition of mitotic cell cycle]], in Foreskin, Fibroblasts, Cell Line (PMID 27694624)
- POLH protein inhibits the reaction [the compound results in decreased positive regulation of G1/S transition of mitotic cell cycle], in Foreskin, Fibroblasts, Cell Line (PMID 27694624)
- the compound results in increased positive regulation of response to DNA damage stimulus, in Foreskin, Fibroblasts, Cell Line (PMID 27694624)
- [the compound results in increased positive regulation of response to DNA damage stimulus] inhibits the reaction [the compound results in decreased expression of CDKN1A mRNA], in Foreskin, Fibroblasts, Cell Line (PMID 27694624)
- [the compound results in increased positive regulation of response to DNA damage stimulus] inhibits the reaction [the compound results in decreased expression of CDKN1A protein], in Foreskin, Fibroblasts, Cell Line (PMID 27694624)
- [the compound results in increased positive regulation of response to DNA damage stimulus] inhibits the reaction [the compound results in decreased expression of POLH mRNA], in Foreskin, Fibroblasts, Cell Line (PMID 27694624)
- [the compound results in increased positive regulation of response to DNA damage stimulus] inhibits the reaction [the compound results in decreased expression of POLH protein], in Foreskin, Fibroblasts, Cell Line (PMID 27694624)
- [the compound results in increased positive regulation of response to DNA damage stimulus] inhibits the reaction [the compound results in increased expression of H2AX protein modified form], in Foreskin, Fibroblasts, Cell Line (PMID 27694624)
- [the compound results in increased positive regulation of response to DNA damage stimulus] promotes the reaction [the compound results in increased expression of DDB2 mRNA], in Foreskin, Fibroblasts, Cell Line (PMID 27694624)
- [the compound results in increased positive regulation of response to DNA damage stimulus] promotes the reaction [the compound results in increased expression of ERCC4 mRNA], in Foreskin, Fibroblasts, Cell Line (PMID 27694624)
- [the compound results in increased positive regulation of response to DNA damage stimulus] promotes the reaction [the compound results in increased expression of ERCC5 mRNA], in Foreskin, Fibroblasts, Cell Line (PMID 27694624)
- [the compound results in increased positive regulation of response to DNA damage stimulus] promotes the reaction [the compound results in increased expression of XPC mRNA], in Foreskin, Fibroblasts, Cell Line (PMID 27694624)
- [the compound results in increased positive regulation of response to DNA damage stimulus] which affects the susceptibility to the compound, in Foreskin, Fibroblasts, Cell Line (PMID 27694624)
- DDB2 protein promotes the reaction [the compound results in increased positive regulation of response to DNA damage stimulus], in Foreskin, Fibroblasts, Cell Line (PMID 27694624)
- DDB2 protein promotes the reaction [[the compound results in increased positive regulation of response to DNA damage stimulus] which affects the susceptibility to the compound], in Foreskin, Fibroblasts, Cell Line (PMID 27694624)
- pifithrin inhibits the reaction [the compound results in increased positive regulation of response to DNA damage stimulus], in Foreskin, Fibroblasts, Cell Line (PMID 27694624)
- pifithrin inhibits the reaction [[the compound results in increased positive regulation of response to DNA damage stimulus] which affects the susceptibility to the compound], in Foreskin, Fibroblasts, Cell Line (PMID 27694624)

Compound: benzo(a)pyrene diolepoxide I (MeSH C072019)
